Receptor: Pcdhgb6
Organism: Mus musculus

Ligands in cell-cell communication lists:
1. Pcdhgb6: listed by CellChatDB v2, ConnectomeDB2025; PCDH signalling; cell-cell contact; PMID 35253643, 32694982, 25171406